Nucleotide salvage pathway in Homo sapiens
Subsystem of Recon3D flux-consistent model, a genome-scale metabolic model of Homo sapiens, version 3.01. It holds 3 reactions and 2 genes.

reaction | equation | compartment | EC | gene rule | PMID
Adenine Phosphoribosyltransferase | Adenine + 5-Phospho-Alpha-D-Ribose 1-Diphosphate => AMP + Diphosphate | cytosol | 2.4.2.7 | APRT | 14674717, 15196008
Guanine Phosphoribosyltransferase | Guanine + 5-Phospho-Alpha-D-Ribose 1-Diphosphate => Diphosphate + Guanosine-5'-Monophosphate | cytosol | 2.4.2.8 | HPRT1 | 3008106, 6853490
Hypoxanthine Phosphoribosyltransferase (Hypoxanthine) | Hypoxanthine + 5-Phospho-Alpha-D-Ribose 1-Diphosphate => Diphosphate + Inosine-5'-Monophosphate | cytosol | 2.4.2.8 | HPRT1 | 3008106, 6853490

Genes: APRT, HPRT1